Reaction: prostaglandin H2(1-) (CHEBI:57405) => prostaglandin E2(1-) (CHEBI:606564)

Catalytic residues:
- Phe112 (Phe112 in PDB 1z9h chain A, CATH 3.40.30.10), main-N: electrostatic stabiliser, hydrogen bond donor
- Tyr107 (Tyr107 in PDB 1z9h chain A, CATH 3.40.30.10): activator, electrostatic stabiliser, hydrogen bond donor
- Cys110 (Cys110 in PDB 1z9h chain A, CATH 3.40.30.10): hydrogen bond acceptor, hydrogen bond donor, nucleofuge, nucleophile, proton acceptor, proton donor
- Cys113 (Cys113 in PDB 1z9h chain A, CATH 3.40.30.10): electrostatic stabiliser, hydrogen bond acceptor, hydrogen bond donor, increase acidity

Mechanism proposal 1 (rating 2 of 3): In this mechanism Cys110 abstracts the hydrogen atom attached to C9 of the substrate and the O9-O11 bond is cleaved by acid catalysis with a water or R-SH molecule. No evidence supports either mechanism strongly.
Step 1. The thiolate of Cys110 abstracts the proton from the substrate, cleaving the peroxo bond with concomitant deprotonation of a water (or thiol).
Step 2. A water (or thiol) abstracts a proton from Cys110 in an inferred return step to regenerate the enzyme active site.
Chemical components: intermediate terminated, inferred reaction step, overall product formed, native state of enzyme regenerated, decyclisation, overall reactant used, proton transfer
References: (PMID:15854652)

Mechanism proposal 2 (rating 2 of 3): The pKa of Cys 110 is lowered by hydrogen bonds from Phe 112 and Cys 113. Cys 110 protonates O11 of PGH2, causing O11 to become positively charged. The deprotonated Cys 110 residue then nucleophilically attacks the O9 of PGH2. This results in formation of a covalent O9-gamma S bond between PGH2 and Cys 110 and breaking of the O9-O11 bond. Water is polarised through hydrogen bonding to Tyr 107. The water molecule then acts as a base to abstract the hydrogen atom attached to C9. This causes elimination of Cys 110. The C9=O9 carbonyl group forms and the O9-gamma S bond is broken. No evidence supports either mechanism strongly.
Step 1. The peroxide bond in prostaglandin H2 deprotonates the thiol group of Cys110. The SG of Cys110 is surrounded by two positive character protons, and thus, its pKa is decreased to about 7.0 [PMID:15854652].
Step 2. The thiolate of Cys110 attacks the non-protonated oxygen of the peroxide bond in a nucleophilic substitution which results in the cleavage of the peroxide bond.
Step 3. An R-SH (or a water) bound between OH of Tyr107 and C9 of PGH2 is polarised by forming a H-bond with Tyr107, and consequently, the thiol group of R-SH (or water) is deprotonated at neutral pH. The resulting thiolic anion (or hydroxyl anion) removes the hydrogen atom attached to C9 [PMID:15854652] of the covalently bound intermediate initiating an elimination reaction that releases the thiolate form of Cys110 and the prostaglandin E2 product
Step 4. The thiolate of Cys110 deprotonates water in an inferred return step.
Chemical components: enzyme-substrate complex formation, intermediate terminated, inferred reaction step, bimolecular elimination, overall product formed, native state of enzyme regenerated, enzyme-substrate complex cleavage, intermediate collapse, decyclisation, overall reactant used, intermediate formation, proton transfer, acidic bimolecular nucleophilic substitution
References: (PMID:15854652)

The enzyme is prostaglandin-E synthase (EC 5.3.99.3), M-CSA entry 192. Reference protein: PTGES2 (Q9N0A4) of Macaca fascicularis (Crab-eating macaque) (Cynomolgus monkey).
Microsomal Prostaglandin E Synthase Type 2 (mPGES-2), sourced from Macaca fascicularis catalyses the isomerization reaction of PGH2 (Prostaglandin H2) to PGE2 (Prostaglandin E2). PGH2 is formed from arachidonic acid. It is an unstable intermediate and so is converted into PGE2. PGE2 exerts control over various biological activities such as relaxation/ contraction of smooth muscle, excretion of Na+, body temperature and the physiological sleep/ wake cycle. The enzyme is active in the absence of an R-SH reagent, but the catalytic activity is increased by the presence of an R-SH reagent, suggesting that a water molecule and the SH group of an R-SH bind the same site and participate in the same catalytic role. An R-SH or water molecule bound between O-eta of Tyr107 and C9 of PGH2 is polarised by forming a H-bond with Tyr107, and consequently, the SH group of R-SH or water is deprotonated at neutral pH.
